Pathway figure: Plausible Chemical Pathway for the Coupling of Allylic Defluorinative Ketone Olefins Catalyzed by Iron
Paper: Iron-Catalyzed
Nucleophilic Substitution Reactions:
An Overview. Sasidharan Ramamoorthy, et al. ACS Omega. 2026 Apr 01;11(14). PMC13084439, F32
